Lipoprotein biosynthesis (signal peptide cleavage) in Escherichia coli O1:K1 / APEC

Class: Protein modification

Member: Lipoprotein signal peptidase, gene lspA (Ecok1_00210), UniProt A1A775, EC 3.4.23.36
  Release of signal peptides from bacterial membrane prolipoproteins. Hydrolyzes -Xaa-Yaa-Zaa-|-(S,diacylglyceryl)Cys-, in which Xaa is hydrophobic (preferably Leu), and Yaa (Ala or Ser) and Zaa (Gly or Ala) have small, neutral side chains.
  Location: Cell inner membrane; Multi-pass membrane protein
  Evidence for the pathway: by sequence model
